MNXR117900: RXN-13095.c

Reaction: H(+) (MNXM1) + 5-hydroxy-2-furoyl-CoA (MNXM727180) = 5-oxo-2-furoyl-CoA (MNXM4393)
Mass and charge balanced.
Compounds:
- H(+) (MNXM1; mnx:PROTON), H, charge 1, SMILES [H+]
- 5-hydroxy-2-furoyl-CoA (MNXM727180; chebi:57365), C26H33N7O19P3S, charge -5, SMILES CC(C)(COP(=O)([O-])OP(=O)([O-])OC[C@H]1O[C@@H](N2C=NC3=C2N=CN=C3N)[C@H](O)[C@@H]1OP(=O)([O-])[O-])[C@@H](O)C(=O)NCCC(=O)NCCSC(=O)C1=CC=C([O-])O1
- 5-oxo-2-furoyl-CoA (MNXM4393; metacycM:CPD-14109), C26H34N7O19P3S, charge -4, SMILES CC(C)(COP(=O)([O-])OP(=O)([O-])OC[C@H]1O[C@@H](N2C=NC3=C2N=CN=C3N)[C@H](O)[C@@H]1OP(=O)([O-])[O-])[C@@H](O)C(=O)NCCC(=O)NCCSC(=O)C1=CCC(=O)O1

The same reaction in each source database:
- MetaCyc RXN-13095: S-(5-hydroxy-2-furoyl)-CoA <=> 5-oxo-2-furoyl-CoA
- ModelSEED rxn23380 (RXN-13095.c): H+ + S-(5-Hydroxy-2-furoyl)-CoA = 5-oxo-2-furoyl-CoA
